MNXR166514: tritrans,polycis-undecaprenyl-diphosphate synthase [geranylgeranyl-diphosphate specific]

Reaction: geranylgeranyl diphosphate (MNXM1102545) + 7 isopentenyl diphosphate (MNXM83) = 7 diphosphate (MNXM11) + tri-trans,hepta-cis-undecaprenyl diphosphate (MNXM1364355)
Mass and charge balanced.
EC numbers: 2.5.1.89 (tritrans,polycis-undecaprenyl-diphosphate synthase [geranylgeranyl-diphosphate specific])

The same reaction in each source database:
- Rhea 27622: geranylgeranyl diphosphate + 7 isopentenyl diphosphate = tri-trans,hepta-cis-undecaprenyl diphosphate + 7 diphosphate
